# (Gal)2 (Glc)1 (GlcNAc)1 (Neu5Ac)1 (Neu5Gc)1 (Cer)1
KEGG glycan G01418

[Properties]
- Mass: 1288.1 (Cer)
- Composition: (Gal)2 (Glc)1 (GlcNAc)1 (Neu5Ac)1 (Neu5Gc)1 (Cer)1

[Cross-references]
- CCSD
- GlyTouCan: G81009UW
- JCGGDB: JCGG-STR025656
- LipidBank: GSG1248
